Organism: Drosophila sechellia (Fruit fly)

Sub-pathway: L-kynurenine from L-tryptophan
Step 1 of 2: Tryptophan 2,3-dioxygenase, gene v, UniProt B4IDV8, EC 1.13.11.11
  L-tryptophan + O2 = N-formyl-L-kynurenine [RHEA:24536]
  Cofactors: heme
  Function: Heme-dependent dioxygenase that catalyzes the oxidative cleavage of the L-tryptophan (L-Trp) pyrrole ring and converts L-tryptophan to N-formyl-L-kynurenine. Catalyzes the oxidative cleavage of the indole moiety.
  Evidence for the pathway: by sequence model

Pathway: L-tryptophan degradation via kynurenine pathway (amino-acid degradation) in Drosophila sechellia (Fruit fly).
